Curated chemical-gene interactions, Comparative Toxicogenomics Database
Organism: Homo sapiens

The compound results in increased expression of protein modified form:
- C3 (PMID 2785004)

Compound: protamine heparin aggregate (MeSH C030101)
